Rai14: innate immunity interactions
Curated in InnateDB. Organism: Mus musculus.

- Egr2 interacts with Rai14 (physical association; Rai14 dna). chromatin immunoprecipitation assay, CD4-positive helper T cell, lymphoid tissue, PMID 23548837
- Rai14 interacts with Tal1 (physical association; Rai14 dna). chromatin immunoprecipitation assay, hematopoietic progenitor cell, hematopoietic cell line, PMID 19346495